Mimetic diagram of STK899704 efficacy pathway in A549 cells
The Novel Small Molecule STK899704 Promotes Senescence of the Human A549 NSCLC Cells by Inducing DNA Damage Responses and Cell Cycle Arrest. Chan-Woo Park, et al. Front Pharmacol. 2018;9:163. PMC5912185, F8

Mimetic diagram of STK899704 efficacy pathway in A549 cells. STK899704 induces cell cycle arrest and senescence through a p53-associated pathway. STK899704 can induce tubulin aggregation, suffering DNA damage and p53 is activated. Mitosis arrest is induced by p53 and followed by cellular senescence.

Possible Homo sapiens genes, matched automatically to the figure's text: TP53, TP63, TP73, CCNA1, CCNA2, WARS1, CDKN1A, TCEAL1, NSG1, H3P16, ASPRV1, IL6, CXCL8, TNF
